Organism: Homo sapiens
Category: Metabolite Pathway / Drug Action

Proteins
Protein kinase C alpha type (PRKCA, P17252); Myosin light chain kinase, smooth muscle (MYLK, Q15746); Histamine H1 receptor (HRH1, P35367); Voltage-dependent P/Q-type calcium channel subunit alpha-1A (CACNA1A, O00555); Voltage-dependent L-type calcium channel subunit beta-1 (CACNB1, Q02641); Voltage-dependent calcium channel subunit alpha-2/delta-2 (CACNA2D2, Q9NY47); Inositol 1,4,5-trisphosphate receptor type 1 (ITPR1, Q14643); Myosin light chain 3 (MYL3, P08590); Calmodulin-1 (CALM1, P0DP23); Phospholipase; Calmodulin; Kinase

Genes in the diagram
GNAQ, PLCB1, PPP1CB

Compounds and other labels in the diagram
Calcium; diacylglycerol; Histamine; Inhibition; Inositol 1,4,5-trisphosphate; Levocabastine; Magnesium; Manganese; Phosphatidylinositol 4,5-bisphosphate; Protein

Summary
Levocabastine is a selective histamine H1 receptor antagonist indicated for the management of seasonal allergic conjunctivitis symptoms. H1-antihistamines interfere with the agonist action of histamine at the H1 receptor and are administered to attenuate inflammatory process in order to treat conditions such as allergic rhinitis, allergic conjunctivitis, and urticaria. H1-antihistamines act on H1 receptors in T-cells to inhibit the immune response, in blood vessels to constrict dilated blood vessels, and in smooth muscles of lungs and intestines to relax those muscles. H1-antihistamines interfere with the agonist action of histamine at the H1 receptor and are administered to attenuate inflammatory process in order to treat conditions such as allergic rhinitis, allergic conjunctivitis, and urticaria. H1-antihistamines act on H1 receptors in T-cells to inhibit the immune response, in blood vessels to constrict dilated blood vessels, and in smooth muscles of lungs and intestines to relax those muscles. Allergies causes blood vessel dilation which causes swelling (edema) and fluid leakage. Levocabastine also inhibits the H1 histamine receptor on bronchiole smooth muscle myocytes. This normally activates the Gq signalling cascade which activates phospholipase C which catalyzes the production of Inositol 1,4,5-trisphosphate (IP3) and Diacylglycerol (DAG). Because of the inhibition, IP3 doesn't activate the release of calcium from the sarcoplasmic reticulum, and DAG doesn't activate the release of calcium into the cytosol of the endothelial cell. This causes a low concentration of calcium in the cytosol, and it, therefore, cannot bind to calmodulin.Calcium bound calmodulin is required for the activation of myosin light chain kinase. This prevents the phosphorylation of myosin light chain 3, causing an accumulation of myosin light chain 3. This causes muscle relaxation, opening up the bronchioles in the lungs, making breathing easier.

References
PMID 29126136, PMID 17139284, PMID 17016423, PMID 6387510, PMID 6385987, PMID 7925473, PMID 12508121, PMID 3417683, PMID 3357795, PMID 2789520, PMID 11118617, PMID 10760467, PMID 9628581, PMID 10198165

Pathway: Levocabastine H1 Antihistamine Smooth Muscle Relaxation Action Pathway (SMP0174945, PW176631)